Pathway figure: Ulk3 function in Shh signaling pathway
Paper: Dual Function of UNC-51-like Kinase 3 (Ulk3) in the Sonic Hedgehog Signaling Pathway. Alla Maloverjan, et al. J Biol Chem. 2010 Sep 24;285(39):30079-30090. PMC2943318, F7
Text mining of the figure suggests these Mus musculus genes: Shh, Ptch1, Smo, Ulk3, Gli2, Sufu

Caption: A model of Ulk3 function in Shh signaling pathway. In the absence of Shh, Sufu forms a complex with Ulk3 that possibly interacts with cytoskeleton through its MIT domain. The complex binds full-length Gli2 through Sufu, protecting it from proteosomal degradation. Ulk3 is not catalytically active but plays a regulatory role. The Ulk3-Sufu complex contributes to C-terminal processing of Gli2 probably through recruiting PKA, glycogen synthase kinase 3β (GSK3β), and casein kinase 1 (CK1) kinases to full-length Gli2. This results in generation of Gli2Rep that may enter the nucleus and inhibit its target gene expression. In the presence of Shh, Ulk3-Sufu-Gli2 complex dissociates, Ulk3 activates itself by autophosphorylation and phosphorylates full-length Gli2. This contributes to generation of Gli2Act, which translocates to the nucleus and activates its target genes. Other molecule(s) indicated as a question mark (?), for instance, Stk36, may participate in the regulation of Gli2 activity by converting it to transcriptional activator or repressor forms depending on the cellular context and strength of Shh signaling.
